Organism: Mus musculus
Source: miRTarBase
Content: experimentally tested microRNA to target interactions; genes are those of the organism named

Weak evidence from HITS-CLIP聽, PMID 24038734 (1):
Tecpr2

microRNA: hsa-miR-362-5p
